# Transient receptor potential cation channel subfamily V member 4 (gene TRPV4, UniProt Q9EPK8, HMDBP14024); also called TrpV4, Osm-9-like TRP channel 4, Transient receptor potential protein 12, Vanilloid receptor-like channel 2, Vanilloid receptor-like protein 2, Vanilloid receptor-related osmotically-activated channel, OTRPC4, TRP12, VR-OAC

Organism: Mus musculus
Specific function: Non-selective calcium permeant cation channel involved in osmotic sensitivity and mechanosensitivity (PubMed:11094154). Activation by exposure to hypotonicity within the physiological range exhibits an outward rectification (PubMed:12093812, PubMed:14691263, PubMed:16368742, PubMed:16571723). Also activated by heat, low pH, citrate and phorbol esters (PubMed:14691263). Increase of intracellular Ca(2+) potentiates currents. Channel activity seems to be regulated by a calmodulin-dependent mechanism with a negative feedback mechanism (By similarity). Acts as a regulator of intracellular Ca(2+) in synoviocytes (By similarity). Plays an obligatory role as a molecular component in the nonselective cation channel activation induced by 4-alpha-phorbol 12,13-didecanoate and hypotonic stimulation in synoviocytes and also regulates production of IL-8 (By similarity). Together with PKD2, forms mechano- and thermosensitive channels in cilium (PubMed:18695040). Promotes cell-cell junction formation in skin keratinocytes and plays an important role in the formation and/or maintenance of functional intercellular barriers (PubMed:20413591). Negatively regulates expression of PPARGC1A, UCP1, oxidative metabolism and respiration in adipocytes (PubMed:23021218). Regulates expression of chemokines and cytokines related to proinflammatory pathway in adipocytes (PubMed:23021218). Together with AQP5, controls regulatory volume decrease in salivary epithelial cells (PubMed:16571723). Required for normal development and maintenance of bone and cartilage (By similarity). In its inactive state, may sequester DDX3X at the plasma membrane. When activated, the interaction between both proteins is affected and DDX3X relocalizes to the nucleus (By similarity).
Domains: Ank (PF00023), Ion_trans (PF00520)

## Pathways
Cellular senescence (map04218); Fluid shear stress and atherosclerosis (map05418); Inflammatory mediator regulation of TRP channels (map04750)

## Gene Ontology
Biological process: glucose homeostasis; positive regulation of gene expression; actin filament organization; negative regulation of transcription from RNA polymerase II promoter; calcium ion transmembrane transport; positive regulation of striated muscle contraction; calcium ion import; cellular calcium ion homeostasis; actin cytoskeleton reorganization; response to insulin stimulus; cartilage development involved in endochondral bone morphogenesis; elevation of cytosolic calcium ion concentration; positive regulation of ERK1 and ERK2 cascade; calcium ion transport; cellular response to osmotic stress; positive regulation of chemokine (C-C motif) ligand 5 production; negative regulation of neuron projection development; cellular response to heat; positive regulation of JNK cascade; response to osmotic stress; positive regulation of inflammatory response; positive regulation of vascular permeability; positive regulation of interleukin-6 production; cellular hypotonic response; positive regulation of monocyte chemotactic protein-1 production; energy homeostasis; regulation of aerobic respiration; vasopressin secretion; osmosensory signaling pathway; positive regulation of macrophage inflammatory protein 1 alpha production; blood vessel endothelial cell delamination; calcium ion import across plasma membrane; calcium ion import into cytosol; cell-cell junction assembly; cellular hypotonic salinity response; cortical microtubule organization; diet induced thermogenesis; hyperosmotic salinity response; hypotonic response; microtubule polymerization; multicellular organismal water homeostasis; negative regulation of brown fat cell differentiation; positive regulation of chemokine (C-X-C motif) ligand 1 production; positive regulation of macrophage chemotaxis; positive regulation of microtubule depolymerization; regulation of response to osmotic stress
Cellular component: plasma membrane; integral to plasma membrane; cell surface; apical plasma membrane; cilium; growth cone; cytoplasmic vesicle; ruffle membrane; focal adhesion; cortical actin cytoskeleton; adherens junction; filopodium; lamellipodium; cytoplasmic microtubule
Molecular function: metal ion binding; ATP binding; identical protein binding; calmodulin binding; protein kinase binding; actin binding; cation channel activity; alpha-tubulin binding; microtubule binding; lipid binding; calcium channel activity; actin filament binding; ion channel activity; protein kinase C binding; SH2 domain binding; beta-tubulin binding; osmosensor activity; stretch-activated, cation-selective, calcium channel activity

## References
PMID 15489334, PMID 11081638, PMID 11025659, PMID 12692122, PMID 20043876, PMID 21183079, PMID 11094154, PMID 12093812, PMID 14517216, PMID 12538589, PMID 16368742, PMID 16571723, PMID 16627472, PMID 18695040, PMID 19033444, PMID 23021218, PMID 24509911, PMID 20413591